Metabolic pathways (part 1 of 19)
Source: KEGG, through Pathway Commons. Organism: Homo sapiens.
These relations were computed from reaction records, so a cited paper may support only one of the underlying steps.

Binary relations derived from the pathway's reactions:
- A4GALT catalyses a step that precedes the step catalysed by ABO, ALG13, ALG14, ALG5, B3GALT1, B3GALT2, B3GALT4, B3GALT5, B3GALT6, B3GNT5, B3GNT6, B4GALNT1, B4GALT1, B4GALT2, B4GALT3, B4GALT4, B4GALT6, B4GALT7, C1GALT1, CHPF2, CHSY1, CSGALNACT2, DPM2, EXT1, EXTL1, GALC, GALNT4, GALT, GCNT1, GLB1, HEXA, MGAT1, MGAT2, MGAT3, MGAT4B, MGAT4C, MGAT5, PFKP, PIGA, PIGC, PIGH, PIGP, PIGQ, PIGY, ST3GAL5, UGCG, UGT1A1, UGT1A10, UGT1A3, UGT1A4, UGT1A5, UGT1A6, UGT1A7, UGT1A8, UGT1A9, UGT2A1, UGT2A2, UGT2A3, UGT2B10, UGT2B11, UGT2B15, UGT2B17, UGT2B28, UGT2B4, UGT2B7, UGT8; B3GALNT1 [PMID 9582303, 10747952, 10748143, 10993897, 11896312, 12023287 and 1 more]; RRM1 [PMID 10747952, 10748143, 11896312, 14729598, 16376858].
- AANAT catalyses a step that precedes the step catalysed by ACAA2 [PMID 10722724, 13084583, 18371312]; ACACA, ACOT2, AKR1B10, ALAS1, ALAS2, ASAH1, CERS1, CES5A, COASY, DLST, GPAT3, HGSNAT, HIBCH, JMJD7-PLA2G4B, LPCAT2, LPCAT4, NAGS, NAT1, NAT2, OGDH, OGDHL, PAFAH2, PDHB, PIGW, PLA2G10, PLA2G12A, PLA2G12B, PLA2G1B, PLA2G2A, PLA2G2C, PLA2G2D, PLA2G2E, PLA2G2F, PLA2G3, PLA2G4A, PLA2G4B, PLA2G4E, PLA2G5, PLA2G6, PLB1, PPT1, SAT2, SPTLC1, SUCLA2, SUCLG1, SUCLG2; ACAT1 [PMID 5725512, 10722724, 13084583, 17371050]; ACSL4 [PMID 8661026, 11889465, 12525535, 15292367, 18003621, 28193492]; ACSM5 [PMID 10722724, 13084583]; ACSS2 [PMID 8661026, 10722724, 10843999, 12623130, 13084583]; ALDH6A1 [PMID 1527093, 10722724, 10947204, 13084583]; ASMT [PMID 7989373, 8397829, 8661026, 10722724, 20688166]; BAAT [PMID 8661026, 9153233, 10092594, 10578051, 10817395, 10884298 and 7 more]; DLD [PMID 2365818, 3718468, 9621512, 10722724, 13084583]; SCP2 [PMID 10706581, 10722724, 13084583]; SLC27A5 [PMID 8661026, 10479480, 10722724, 10749848, 11980911, 13084583 and 4 more].
- AASS catalyses a step that precedes the step catalysed by ABAT [PMID 235294, 1169916, 10775527]; ACY1, AGXT, ALDH4A1, BCAT2, BTD, DLD, DLST, FTCD, GFPT1, GGT5, GLS, GLUD2, GMPS, GNPDA2, IDH1, IDH2, IDH3A, IDH3B, IDH3G, IL4I1, KYAT1, NADSYN1, OGDH, OGDHL, P4HA1, P4HA2, P4HA3, PFAS, TAT; ALDH18A1 [PMID 6434529, 10037775, 10775527]; ALDH7A1 [PMID 235294, 1169916, 6434529, 10775527, 16491085, 19885858]; EARS2 [PMID 235294, 1169916, 6434529, 10775527, 15779907]; FPGS [PMID 235294, 1169916, 1409616, 6434529, 8662720, 10775527]; GAD1, GAD2 [PMID 235294, 1169916, 10673368, 10775527]; GCLM [PMID 235294, 1169916, 9675072, 10775527, 16608839]; GLUL [PMID 235294, 1169916, 8551033, 9359847, 10775527, 19895308]; GOT1 [PMID 235294, 1169916, 7460273, 10775527, 27827456]; GOT2 [PMID 4052435, 6434529, 10775527, 26902786, 31422819]; NAGS [PMID 235294, 1169916, 6434529, 7126172, 10775527, 12459178 and 1 more]; OAT [PMID 1737786, 6434529, 6819292, 9514741, 10775527]; PSAT1 [PMID 235294, 1169916, 10775527, 12633500].
- ABAT catalyses a step that precedes the step catalysed by AASS [PMID 235294, 1169916, 10775527]; ACY1, AGXT, EHHADH, FTCD, GFPT1, GGT5, GLS, GMPS, GNPDA2, HADH, HSD17B10, IDH3A, IDH3B, IDH3G, IL4I1, KYNU, LDHAL6A, ME1, ME2, ME3, NADSYN1, NME1, NME1-NME2, NME2, NME3, NME4, NME5, NME6, NME7, OGDHL, P4HA1, P4HA2, P4HA3, PC, PDHB, PFAS, PKLR, PKM, SCLY, TUBA8, UPB1; ALDH18A1 [PMID 7721088, 7851425, 10037775, 10407778, 15304357]; ALDH4A1 [PMID 454616, 2088925, 7721088, 10407778, 15304357, 15663181]; ALDH6A1 [PMID 1527093, 6418146, 10947204, 11238307, 15304357]; BCAT2 [PMID 6933702, 7721088, 9165094, 10407778, 11170829, 15304357]; DLD, DLST, OGDH [PMID 1542694, 7721088, 10407778, 15304357]; EARS2 [PMID 2925663, 7721088, 7851425, 8155713, 8269919, 8786138 and 4 more]; FPGS [PMID 1409616, 7721088, 7851425, 8662720, 10407778, 10777604 and 2 more]; GAD1, GAD2 [PMID 7851425, 10673368, 11238307]; GCLM [PMID 7851425, 9675072, 11238307, 16608839]; GLUD2 [PMID 3368458, 7721088, 10407778, 12324473, 15304357]; GLUL [PMID 7851425, 8551033, 9359847, 11238307, 19895308]; GOT1 [PMID 3346220, 7113743, 7460273, 7851425, 11238307, 27827456]; GOT2 [PMID 754189, 1973834, 3346220, 4052435, 6930651, 7721088 and 9 more]; HIBADH [PMID 7527207]; IDH1 [PMID 7721088, 9866202, 10407778, 15304357, 16489927]; IDH2 [PMID 7721088, 8187868, 9866202, 10407778, 12234803, 15304357 and 1 more]; KYAT1 [PMID 15606768]; NAGS [PMID 7126172, 7721088, 7851425, 10407778, 11238307, 12459178 and 2 more]; OAT [PMID 1737786, 6819292, 7721088, 7851425, 9514741, 10407778 and 1 more]; PSAT1 [PMID 7851425, 11238307, 12633500]; TAT [PMID 1973834, 6128088, 7721088, 7999802, 10407778, 15304357].
- ABO catalyses a step that precedes the step catalysed by A4GALT, ALG13, ALG14, ALG5, B3GALNT1, B3GALT1, B3GALT2, B3GALT4, B3GALT5, B3GALT6, B3GNT5, B3GNT6, B4GALNT1, B4GALT1, B4GALT2, B4GALT3, B4GALT4, B4GALT6, B4GALT7, B4GAT1, C1GALT1, CHPF2, CHSY1, CSGALNACT2, DPM2, EXT1, EXTL1, FUT1, FUT2, FUT4, FUT5, FUT9, GALC, GALNT4, GCNT1, GLB1, MGAT1, MGAT2, MGAT3, MGAT4B, MGAT4C, MGAT5, PFKP, PIGA, PIGC, PIGH, PIGP, PIGQ, PIGY, ST3GAL3, ST3GAL4, ST3GAL6, UGCG, UGT1A1, UGT1A10, UGT1A3, UGT1A4, UGT1A5, UGT1A6, UGT1A7, UGT1A8, UGT1A9, UGT2A1, UGT2A2, UGT2A3, UGT2B10, UGT2B11, UGT2B15, UGT2B17, UGT2B28, UGT2B4, UGT2B7, UGT8; B3GNT3 [PMID 2121736, 10072769, 11421346, 12198488]; FUT3 [PMID 1977660, 2121736, 11421346, 12198488, 12424536, 12493760]; RRM1 [PMID 2121736, 16376858].
- ACAA2 catalyses a step that precedes the step catalysed by AANAT [PMID 10722724, 13084583, 18371312]; ACACA [PMID 18371312, 20952656]; ACADL [PMID 1047780, 4721607, 7775433, 7923814, 8241273, 8973539 and 7 more]; ACADM [PMID 1047780, 1730577, 1912723, 2565344, 3035565, 7318031 and 23 more]; ACADSB [PMID 1047780, 2565344, 3035565, 7698750, 7923814, 8276399 and 12 more]; ACADS [PMID 2565344, 3035565, 7649996, 7698750, 7775433, 7923814 and 15 more]; ACAT1 [PMID 676035, 3709573, 4721607, 7649996, 7775433, 7923814 and 14 more]; ACOT2 [PMID 7649996, 7775433, 7923814, 9153233, 9469587, 9568246 and 16 more]; ACOX1 [PMID 1047780, 7775433, 7923814, 8973539, 9568246, 9920399 and 7 more]; ACOX3, HGSNAT, LPCAT2, NAT1, NAT2, SAT2 [PMID 18371312]; ACSL4 [PMID 7649996, 7775433, 7923814, 8584017, 9469587, 9568246 and 11 more]; ACSM5 [PMID 3705620, 4721607, 5862532, 8241273, 10434065, 12616642]; ACSS2, AKR1B10, ALAS1, ALAS2, ASAH1, BAAT, CERS1, CES5A, GPAT3, HIBCH, JMJD7-PLA2G4B, LPCAT4, OGDHL, PAFAH2, PIGW, PLA2G10, PLA2G12A, PLA2G12B, PLA2G1B, PLA2G2A, PLA2G2C, PLA2G2D, PLA2G2E, PLA2G2F, PLA2G3, PLA2G4A, PLA2G4B, PLA2G4E, PLA2G5, PLA2G6, PLB1, PPT1, SPTLC1; ALDH6A1 [PMID 1527093, 4721607, 6418146, 7649996, 7775433, 7923814 and 11 more]; COASY [PMID 12654921, 20195903, 20490924]; DLD [PMID 1429740, 1542694, 2188967, 2914958, 3174635, 4721607 and 26 more]; DLST [PMID 1542694, 2188967, 4721607, 7649996, 7775433, 7923814 and 16 more]; MECR [PMID 4452359, 6137188, 7567999, 7834997, 8962082, 11750882]; NAGS [PMID 7126172, 7649996, 7775433, 7923814, 8898873, 9469587 and 13 more]; OGDH [PMID 1542694, 4721607, 7649996, 7775433, 7923814, 8076640 and 12 more]; PDHB [PMID 3174635, 4721607, 7649996, 7775433, 7923814, 8241273 and 13 more]; SCP2 [PMID 7649996, 7775433, 7923814, 9469587, 9568246, 9819701 and 7 more]; SLC27A5 [PMID 6639941, 8584017]; SUCLA2, SUCLG1, SUCLG2 [PMID 7649996, 7775433, 7923814, 9469587, 9568246, 9765291 and 8 more].
- ACACA catalyses a step that precedes the step catalysed by AANAT, ACAA2, ACAT1, ACSM5, ACSS2, AKR1B10, ALDH6A1, CAD, HGSNAT, HLCS, LPCAT2, MCCC2, NAGS, NAT1, NAT2, PAFAH2, PC, PCCA, PDHB, SAT2.
- ACAD8 catalyses a step that precedes the step catalysed by ACOX2, AKR1D1, CYP17A1, CYP21A2, DEGS1, GUSB, SCLY, SDHA; ECHS1 [PMID 2565344, 3035565, 7558027, 7698750, 8276399, 8824301 and 8 more].
- ACADL catalyses a step that precedes the step catalysed by ACAA2 [PMID 1047780, 4721607, 7775433, 7923814, 8241273, 8973539 and 9 more]; ACADM [PMID 1047780, 1730577, 1912723, 2565344, 3035565, 7318031 and 15 more]; ACADSB [PMID 1047780, 2565344, 3035565, 7698750, 8276399, 8973539 and 9 more]; ACADS [PMID 1047780, 2565344, 3035565, 7698750, 8276399, 8973539 and 10 more]; ACADVL [PMID 1047780, 8973539, 9469587, 9510849, 9819701, 10407780 and 7 more]; ACOT2, ACOX3, BAAT, ENPP1, MCCC2, MECR, PIGW, PPT1, PRODH2, SPTLC1; ACOX1 [PMID 1047780, 7775433, 8973539, 9469587, 9819701, 10407780 and 3 more]; ACSL4 [PMID 1047780, 8973539, 9784915, 10407780, 10479480, 10675551 and 3 more]; ECHS1 [PMID 1047780, 1540149, 1730577, 1912723, 7318031, 7775433 and 13 more]; IVD [PMID 1047780, 8973539, 9214289, 9469587, 9819701, 10407780 and 2 more]; PIPOX [PMID 1047780, 8973539, 9469587, 9819701, 10407780, 10444331 and 2 more]; SDHA [PMID 1047780, 6945861, 8973539, 9469587, 9819701, 10407780 and 2 more].
- ACADM catalyses a step that precedes the step catalysed by ACAA2 [PMID 1047780, 2565344, 3035565, 3597357, 4062874, 7649996 and 16 more]; ACADL [PMID 1047780, 8973539, 9469587, 9819701, 10407780, 11135616 and 1 more]; ACADSB [PMID 1047780, 2565344, 3035565, 7698750, 8276399, 8973539 and 10 more]; ACADS [PMID 1047780, 2565344, 3035565, 7698750, 8276399, 8973539 and 9 more]; ACADVL [PMID 1047780, 2565344, 3035565, 8973539, 9469587, 9510849 and 8 more]; ACAT1 [PMID 676035, 2565344, 3035565, 9819701, 20195903, 20490924]; ACOT2 [PMID 2565344, 9153233, 10092594, 10578051, 11013297, 16103133 and 1 more]; ACOX1 [PMID 1047780, 7775433, 8973539, 9469587, 9819701, 10407780 and 2 more]; ACOX2, ACOX3, ACSM5, AKR1D1, BAAT, CYP17A1, CYP21A2, DEGS1, GUSB, PIGW, PPT1, PRODH2, SCLY, SPTLC1; ACSL4 [PMID 1047780, 8973539, 9784915, 10479480, 11135616]; ECHS1 [PMID 1047780, 2565344, 3035565, 3597357, 7558027, 7698750 and 19 more]; ENPP1 [PMID 1121274, 1679347, 2565344, 3035565, 3194209, 6378901 and 4 more]; IVD [PMID 1047780, 8973539, 9214289, 9469587, 9819701, 10407780 and 1 more]; MCCC2 [PMID 7059658, 11013134]; MECR [PMID 3597357, 12654921, 13295225, 18479707]; PCCA [PMID 2565344, 3460076, 8188292]; PIPOX [PMID 1047780, 8973539, 9469587, 9819701, 10407780, 10444331 and 1 more]; SCP2 [PMID 2565344, 10706581]; SDHA [PMID 1047780, 6945861, 8973539, 9469587, 9819701, 10407780 and 1 more].
- ACADS catalyses a step that precedes the step catalysed by ACAA2 [PMID 2565344, 3035565, 3597357, 4062874, 7649996, 7775433 and 13 more]; ACADL, ACOX2, ACOX3, ACSM5, AKR1D1, CYP17A1, CYP21A2, DEGS1, GUSB, IVD, MECR, PIPOX, PRODH2, SCLY, SDHA; ACADM [PMID 2565344, 3035565, 7698750, 8276399, 12359132, 12359260 and 3 more]; ACADSB [PMID 2565344, 3035565, 7698750, 8276399, 12359132, 12359260 and 1 more]; ACADVL [PMID 2565344, 3035565, 9510849, 11751554, 20195903, 20490924]; ACAT1 [PMID 676035, 2565344, 3035565, 20195903, 20490924]; ACOX1 [PMID 7775433, 10407780]; ECHS1 [PMID 2565344, 3035565, 3597357, 7558027, 7698750, 8276399 and 9 more]; ENPP1 [PMID 1121274, 1679347, 2565344, 3035565, 3194209, 6378901 and 3 more].
- ACADSB catalyses a step that precedes the step catalysed by ACAA2 [PMID 1047780, 7923814, 8973539, 9469587, 9568246, 9819701 and 5 more]; ACADL, ACOX1 [PMID 1047780, 8973539, 9469587, 9819701, 10407780, 11135616 and 1 more]; ACADM [PMID 1047780, 1730577, 1912723, 2565344, 3035565, 7318031 and 14 more]; ACADS [PMID 1047780, 2565344, 3035565, 7698750, 8276399, 8973539 and 9 more]; ACADVL [PMID 1047780, 8973539, 9469587, 9510849, 9819701, 10407780 and 6 more]; ACAT1, ACOX2, ACOX3, ACSM5, AKR1D1, CYP17A1, CYP21A2, DEGS1, ENPP1, GUSB, MECR, PRODH2, SCLY; ECHS1 [PMID 1047780, 1730577, 1912723, 1988037, 2112956, 2565344 and 21 more]; IVD [PMID 1047780, 8973539, 9214289, 9469587, 9819701, 10407780 and 1 more]; PIPOX [PMID 1047780, 8973539, 9469587, 9819701, 10407780, 10444331 and 1 more]; SDHA [PMID 1047780, 6945861, 8973539, 9469587, 9819701, 10407780 and 1 more].
- ACADVL catalyses a step that precedes the step catalysed by ACADL, ACADSB, ACOT2, ACOX1, ACOX3, ACSL4, BAAT, IVD, MECR, PIGW, PIPOX, PPT1, PRODH2, SDHA, SPTLC1; ACADM [PMID 1730577, 2565344, 20195903, 20490924]; ACADS [PMID 2565344, 20195903, 20490924]; ECHS1 [PMID 1730577, 20195903, 20490924]; ENPP1 [PMID 1121274, 1679347, 3194209, 6378901, 8241273, 20195903 and 1 more].
- ACAT1 catalyses a step that precedes the step catalysed by AANAT [PMID 5725512, 10722724, 13084583, 17371050]; ACAA2 [PMID 676035, 3597357, 3709573, 4062874, 4721607, 7649996 and 17 more]; ACACA [PMID 5725512, 17371050, 20952656]; ACADM [PMID 676035, 2565344, 3035565, 7698750, 8276399, 9819701 and 5 more]; ACADSB [PMID 676035, 2565344, 3035565, 7698750, 8276399, 12359132 and 2 more]; ACADS [PMID 676035, 2565344, 3035565, 7698750, 8276399, 12359132 and 4 more]; ACOT2 [PMID 676035, 9153233, 10092594, 10578051, 10817395, 10944470 and 5 more]; ACOX3, AKR1B10, ALAS1, ALAS2, ASAH1, BAAT, CERS1, CES5A, COASY, GPAT3, HIBCH, JMJD7-PLA2G4B, LPCAT4, OGDHL, PAFAH2, PIGW, PLA2G10, PLA2G12A, PLA2G12B, PLA2G1B, PLA2G2A, PLA2G2C, PLA2G2D, PLA2G2E, PLA2G2F, PLA2G3, PLA2G4A, PLA2G4B, PLA2G4E, PLA2G5, PLA2G6, PLB1, PPT1, SPTLC1; ACSL4 [PMID 676035, 8584017, 9784915, 10479480, 10675551, 11707336]; ACSM5 [PMID 3705620, 5862532, 10434065, 12616642, 17371050, 20167786 and 1 more]; ACSS2 [PMID 10843999, 17371050]; ALDH6A1 [PMID 676035, 1527093, 6418146, 10947204, 17371050, 20167786 and 1 more]; DLD [PMID 676035, 1429740, 1542694, 2188967, 2365818, 2914958 and 19 more]; DLST [PMID 676035, 1542694, 2188967, 8076640, 9727038, 11752427 and 5 more]; HGSNAT, LPCAT2, NAT1, NAT2, SAT2 [PMID 5725512, 17371050]; NAGS [PMID 676035, 3709573, 5725512, 7126172, 8898873, 12459178 and 3 more]; OGDH [PMID 676035, 1542694, 8076640, 20167786, 30929736, 33684457 and 1 more]; PDHB [PMID 676035, 3174635, 9045657, 12372595, 16049940, 16436377 and 2 more]; SCP2 [PMID 676035, 10706581, 17371050]; SLC27A5 [PMID 6639941, 8584017, 17371050]; SUCLA2, SUCLG1, SUCLG2 [PMID 676035, 9765291, 13783048].
- ACO1 catalyses a step that precedes the step catalysed by IDH1 [PMID 1946430, 2172968, 8041788, 8087205, 9866202, 10419470 and 8 more]; IDH2 [PMID 11969, 2172968, 8087205, 8187868, 9866202, 12234803 and 1 more]; IDH3A, IDH3B, IDH3G.
- ACO2 catalyses a step that precedes the step catalysed by IDH1 [PMID 8087205, 9630632, 9866202, 15173171, 16489927]; IDH2 [PMID 11969, 1052766, 1946331, 8087205, 8187868, 9630632 and 13 more]; IDH3A, IDH3B, IDH3G [PMID 1052766, 1946331, 4336621, 10419470, 10601238, 14555658 and 8 more].
- ACOT2 catalyses a step that precedes the step catalysed by AANAT, AKR1B10, ALAS1, ALAS2, ASAH1, CERS1, CES5A, COASY, GPAT3, HIBCH, JMJD7-PLA2G4B, LPCAT2, LPCAT4, OGDHL, PAFAH2, PIGW, PLA2G10, PLA2G12A, PLA2G12B, PLA2G1B, PLA2G2A, PLA2G2C, PLA2G2D, PLA2G2E, PLA2G2F, PLA2G3, PLA2G4A, PLA2G4B, PLA2G4E, PLA2G5, PLA2G6, PLB1, SAT2, SPTLC1; ACAA2 [PMID 3597357, 4062874, 7649996, 7775433, 7923814, 9153233 and 22 more]; ACADL [PMID 16940157, 20470824, 22465940, 22586271, 22871024, 23700546]; ACADM [PMID 2565344, 3035565, 7698750, 8276399, 9153233, 9819701 and 14 more]; ACADVL [PMID 9153233, 10092594, 10578051, 10817395, 10944470, 11013297 and 7 more]; ACAT1 [PMID 676035, 3709573, 5725512, 9153233, 10092594, 10578051 and 13 more]; ACOX3 [PMID 1679347, 7487879, 8188243, 10092594, 10944470, 11591435 and 2 more]; ACSL4 [PMID 9153233, 9784915, 10092594, 10479480, 10578051, 10675551 and 10 more]; ACSM5 [PMID 3705620, 5862532, 10434065, 12616642, 16940157, 20470824 and 4 more]; ACSS2 [PMID 10843999, 16940157]; ALDH6A1 [PMID 1527093, 6418146, 9153233, 10092594, 10578051, 10817395 and 12 more]; BAAT [PMID 9153233, 10092594, 10578051, 10817395, 10884298, 10944470 and 6 more]; DLD [PMID 1429740, 1542694, 2188967, 2365818, 2914958, 3174635 and 30 more]; DLST [PMID 1542694, 2188967, 8076640, 9153233, 9727038, 10092594 and 17 more]; NAGS [PMID 7126172, 8898873, 9153233, 10092594, 10578051, 10817395 and 8 more]; OGDH [PMID 1542694, 8076640, 9153233, 10092594, 10578051, 10817395 and 13 more]; PDHB [PMID 3174635, 9045657, 9153233, 10092594, 10578051, 10817395 and 14 more]; SCP2 [PMID 1703300, 9153233, 10092594, 10578051, 10706581, 10817395 and 6 more]; SLC27A5 [PMID 16940157]; SUCLA2, SUCLG1, SUCLG2 [PMID 9153233, 9765291, 10092594, 10578051, 10817395, 10944470 and 6 more].
- ACOX1 catalyses a step that precedes the step catalysed by ACAA2 [PMID 1047780, 7775433, 7923814, 8973539, 9568246, 9920399 and 5 more]; ACADL [PMID 1047780, 7775433, 8973539, 9469587, 9819701, 10407780 and 3 more]; ACADM [PMID 1047780, 1730577, 1912723, 2565344, 3035565, 7318031 and 15 more]; ACADSB [PMID 1047780, 2565344, 3035565, 7698750, 8276399, 8973539 and 9 more]; ACADS [PMID 1047780, 2565344, 3035565, 7698750, 8276399, 8973539 and 8 more]; ACADVL [PMID 1047780, 8973539, 9510849, 10407780, 11135616, 11356167 and 5 more]; ACOX3 [PMID 1047780, 7775433, 8973539, 10407780, 11135616, 11356167]; ECHS1 [PMID 1047780, 1121275, 1730577, 1912723, 7318031, 7649996 and 16 more]; ENPP1, MCCC2, PRODH2; IVD [PMID 1047780, 8973539, 9214289, 10407780, 11135616, 11356167]; PIPOX [PMID 1047780, 8973539, 10407780, 10444331, 11135616, 11356167]; SDHA [PMID 1047780, 6945861, 8973539, 10407780, 11135616, 11356167].
- ACOX2 catalyses a step that precedes the step catalysed by ACAD8, ACADM, ACADS, ACADSB, AKR1D1, AMACR, CYP17A1, CYP21A2, DEGS1, GUSB, SDHA; HSD17B4 [PMID 8387517, 8902629, 8943006, 9089413, 9271077, 10709654 and 3 more]; SCLY [PMID 8387517].
- ACOX3 catalyses a step that precedes the step catalysed by ACAA2, ACADL, ACADM, ACADS, ACADSB, ACADVL, ACAT1, ACOT2, ACSM5, ENPP1, IVD, MCCC2, MECR, PIGW, PIPOX, PPT1, PRODH2, SDHA, SPTLC1; ACOX1 [PMID 1047780, 8973539, 10407780, 11135616, 11356167]; ACSL4 [PMID 1047780, 8973539, 9784915, 10407780, 10479480, 10675551 and 3 more]; BAAT [PMID 1679347, 7487879, 8188243, 11013297, 11591435, 12814641 and 1 more]; ECHS1 [PMID 1121275].
- ACSL4 catalyses a step that precedes the step catalysed by AANAT, ACSM5, ADK, ADPGK, AKR1B10, ALAS1, ALAS2, ASAH1, ASNS, ASS1, CERS1, CES5A, COASY, DCK, FBP1, GPAT3, HIBCH, HLCS, JMJD7-PLA2G4B, LIPT1, LPCAT2, LPCAT4, NADSYN1, NT5C, OGDHL, PAFAH2, PAPSS2, PIGW, PLA2G10, PLA2G12A, PLA2G12B, PLA2G1B, PLA2G2A, PLA2G2C, PLA2G2D, PLA2G2E, PLA2G2F, PLA2G3, PLA2G4A, PLA2G4B, PLA2G4E, PLA2G5, PLA2G6, PLB1, PPCS, PPT1, SAT2, SEPHS1, SPTLC1; ACAA2 [PMID 7649996, 7775433, 7923814, 8584017, 9469587, 9568246 and 13 more]; ACADL [PMID 1047780, 8973539, 9784915, 10407780, 10479480, 10675551 and 3 more]; ACADM [PMID 1047780, 2565344, 3035565, 8973539, 9784915, 9819701 and 6 more]; ACADVL [PMID 9510849, 9784915, 10479480, 10675551, 11707336, 20195903 and 1 more]; ACAT1 [PMID 676035, 8584017, 9784915, 10479480, 10675551, 11707336]; ACOT2 [PMID 9153233, 9784915, 10092594, 10479480, 10578051, 10675551 and 8 more]; ACOX3 [PMID 1047780, 1679347, 7487879, 7649996, 8188243, 8973539 and 16 more]; ACSS2 [PMID 10843999, 12623130, 15292367]; ALDH6A1 [PMID 1527093, 6418146, 9784915, 10479480, 10675551, 10947204 and 1 more]; BAAT [PMID 9153233, 9784915, 10092594, 10479480, 10578051, 10675551 and 13 more]; DLD [PMID 1429740, 1542694, 2914958, 9784915, 10479480, 10675551 and 3 more]; DLST, OGDH [PMID 1542694, 9784915, 10479480, 10675551, 11707336]; GMPS [PMID 4073493, 9784915, 10479480, 10675551, 11707336]; NAGS [PMID 7126172, 8898873, 9784915, 10479480, 10675551, 11707336 and 2 more]; NME1-NME2, NME4, NME5, NME7, PKLR, PKM [PMID 1735445, 1988962, 2355017, 6361812, 7892212, 9784915 and 1 more]; NME1, NME2, NME3, NME6 [PMID 1735445, 1988962, 2355017, 6361812, 7061426, 7150652 and 5 more]; PDHB [PMID 9784915, 10479480, 10675551, 11707336, 12372595, 16436377]; SCP2 [PMID 1703300, 9784915, 10479480, 10675551, 10706581, 11060359 and 2 more]; SLC27A5 [PMID 6639941, 9784915, 10479480, 12856180, 15292367, 15522816 and 4 more]; SUCLA2, SUCLG1, SUCLG2 [PMID 9765291, 9784915, 10479480, 10675551, 11707336, 13783048].
- ACSM5 catalyses a step that precedes the step catalysed by AANAT, ACAA2, ACACA, ACADM, ACADS, ACADSB, ACAT1, ACOT2, ACOX3, ACSL4, ACSS2, ACY1, ADK, ADPGK, AKR1B10, ALAS1, ALAS2, ALDH3A1, ALDH3A2, ALDH6A1, ASAH1, ASNS, ASS1, BAAT, CERS1, CES5A, COASY, DCK, DLD, DLST, FBP1, GMPS, GPAT3, HGSNAT, HIBCH, HLCS, JMJD7-PLA2G4B, LIPT1, LPCAT2, LPCAT4, NADSYN1, NAGS, NAT1, NAT2, NME1, NME1-NME2, NME2, NME3, NME4, NME5, NME6, NME7, NT5C, OGDH, OGDHL, PAFAH2, PAPSS2, PDHB, PIGL, PIGW, PKLR, PKM, PLA2G10, PLA2G12A, PLA2G12B, PLA2G1B, PLA2G2A, PLA2G2C, PLA2G2D, PLA2G2E, PLA2G2F, PLA2G3, PLA2G4A, PLA2G4B, PLA2G4E, PLA2G5, PLA2G6, PLB1, PON1, PPCS, PPT1, SAT2, SCP2, SEPHS1, SLC27A5, SPTLC1, SUCLA2, SUCLG1, SUCLG2.
- ACSS2 catalyses a step that precedes the step catalysed by AANAT [PMID 8661026, 10722724, 10843999, 12623130, 13084583]; ACAA2, ACOT2, ACSM5, ACY1, ADK, ADPGK, AKR1B10, ALAS1, ALAS2, ALDH3A2, ALDH6A1, ASAH1, ASNS, ASS1, CERS1, CES5A, COASY, DCK, DLD, DLST, FBP1, GMPS, GPAT3, HIBCH, HLCS, JMJD7-PLA2G4B, LIPT1, LPCAT4, NADSYN1, NME1-NME2, NME4, NME5, NME7, NT5C, OGDH, OGDHL, PAFAH2, PAPSS2, PDHB, PIGL, PIGW, PKLR, PKM, PLA2G10, PLA2G12A, PLA2G12B, PLA2G1B, PLA2G2A, PLA2G2C, PLA2G2D, PLA2G2E, PLA2G2F, PLA2G3, PLA2G4A, PLA2G4B, PLA2G4E, PLA2G5, PLA2G6, PLB1, PON1, PPCS, PPT1, SCP2, SEPHS1, SLC27A5, SPTLC1, SUCLA2, SUCLG1, SUCLG2; ACACA [PMID 7732023, 9099716, 10677481, 10843999, 12623130, 16854592 and 8 more]; ACAT1 [PMID 10843999, 17371050]; ACSL4 [PMID 10843999, 12623130, 15292367]; ALDH3A1 [PMID 10843999, 11579996, 11946484, 12623130]; BAAT [PMID 10843999, 11980911, 12623130]; HGSNAT [PMID 10843999, 17397050, 18024218, 19823584, 20583299]; LPCAT2 [PMID 10843999]; NAGS [PMID 1286669, 2211729, 7126172, 10843999, 12459178]; NAT1, NAT2 [PMID 9024171, 10843999, 19842618]; NME1, NME2, NME3, NME6 [PMID 7061426, 7150652, 8717435, 16906315]; SAT2 [PMID 10843999, 12623130, 12803540].
- ACY1 catalyses a step that precedes the step catalysed by AASS, ABAT, ACSM5, AGXT, ALDH18A1, ALDH3A1, ALDH3A2, ALDH4A1, ARG1, BCAT2, EARS2, FPGS, FTCD, GAD1, GAD2, GFPT1, GGT5, GLS, GLUD2, GLUL, GMPS, GNPDA2, GOT2, IL4I1, KYAT1, NADSYN1, NAGS, OAT, OTC, PAFAH2, PFAS, PIGL, PON1, PSAT1, SAT2, TAT; ACSS2 [PMID 2006156, 9518469, 10843999, 12623130]; GATM [PMID 2006156, 8547310]; GCLM [PMID 70646, 7469630, 7826375, 9675072, 10515893, 10733484 and 3 more]; ODC1 [PMID 2006156, 2317811].
- ADA catalyses a step that precedes the step catalysed by ADK, AGXT, AMT, AOC2, AOC3, ASNS, ASPG, BCAT2, DAO, DCK, DLD, FTCD, GLS, GLUD2, GMPS, HAL, HMBS, IL4I1, MAOA, MAOB, NADSYN1, NOS3, NT5C, SHMT1, TAT, UPB1; CPS1 [PMID 6249820, 6947796, 7248316, 12381379]; CTPS1 [PMID 12381379, 15016824]; GLUL [PMID 280136, 3182793, 6947796, 8551033, 9359847, 12381379 and 4 more]; GNPDA2 [PMID 6947796, 12381379]; PNP [PMID 114517, 1384322, 2104852, 3029074, 3182793, 6087295 and 7 more].
- ADH1A catalyses a step that precedes the step catalysed by ADH1B, ADH1C, ADH4, ADH5, ADH6, ADH7 [PMID 2296157, 4436331, 8460164, 9806434, 9823300, 11128434 and 4 more]; AGXT, AOX1, LDHAL6A, PRDX6; AKR1A1 [PMID 1537826, 2296157, 9823300, 12071861, 15987839]; ALDH1A1 [PMID 9982, 224930, 270680, 427099, 1755855, 1889753 and 26 more]; ALDH3A1 [PMID 2296157, 3466164, 6487654, 9823300, 10424772, 11762128 and 4 more]; ALDH3A2 [PMID 2296157, 6487654, 9823300, 11762128, 12071861, 12592711 and 2 more].
- ADH1B catalyses a step that precedes the step catalysed by ADH1A, ADH1C, ADH4, ADH5, ADH6, ADH7 [PMID 2296157, 4436331, 8460164, 9806434, 9823300, 11128434 and 4 more]; AGXT, AOX1, LDHAL6A, PRDX6; AKR1A1 [PMID 1537826, 2296157, 9823300, 12071861, 15987839]; ALDH1A1 [PMID 9982, 224930, 270680, 427099, 1755855, 1985938 and 19 more]; ALDH3A1 [PMID 2296157, 3466164, 6487654, 9823300, 10424772, 11762128 and 7 more]; ALDH3A2 [PMID 2296157, 3161078, 6487654, 9823300, 11762128, 12071861 and 4 more].
- ADH1C catalyses a step that precedes the step catalysed by ADH1A, ADH4, ADH5, ADH6, ADH7 [PMID 2296157, 4436331, 8460164, 9806434, 9823300, 11128434 and 4 more]; ADH1B [PMID 2296157, 4436331, 8460164, 9806434, 9823300, 11128434 and 6 more]; AGXT, AOX1, LDHAL6A, PRDX6; AKR1A1 [PMID 1537826, 2296157, 9823300, 12071861, 15987839]; ALDH1A1 [PMID 9982, 224930, 270680, 427099, 1755855, 1889753 and 30 more]; ALDH3A1 [PMID 2296157, 3466164, 6487654, 9823300, 10424772, 11762128 and 6 more]; ALDH3A2 [PMID 2296157, 6487654, 9823300, 11762128, 12071861, 12592711 and 2 more].
- ADH4 catalyses a step that precedes the step catalysed by ADH1A, ADH1C, ADH5, ADH6, ADH7 [PMID 2296157, 4436331, 8460164, 9806434, 9823300, 11128434 and 4 more]; ADH1B [PMID 2296157, 4436331, 8460164, 9806434, 9823300, 11128434 and 6 more]; AGXT, AOX1, LDHAL6A, PRDX6; AKR1A1 [PMID 1537826, 2296157, 9823300, 12071861, 15987839]; ALDH1A1 [PMID 9982, 224930, 270680, 427099, 1755855, 1889753 and 30 more]; ALDH3A1 [PMID 2296157, 3466164, 6487654, 9823300, 10424772, 11762128 and 6 more]; ALDH3A2 [PMID 2296157, 6487654, 9823300, 11762128, 12071861, 12592711 and 2 more].
- ADH5 catalyses a step that precedes the step catalysed by ADH1A, ADH1B, ADH1C, ADH4, ADH6, ADH7 [PMID 2296157, 4436331, 8460164, 9806434, 9823300, 11128434 and 4 more]; AGXT, AOX1, LDHAL6A, PRDX6; AKR1A1 [PMID 1537826, 2296157, 9823300, 12071861, 15987839]; ALDH1A1, ALDH3A2 [PMID 2296157, 6487654, 9823300, 11762128, 12071861, 12592711 and 2 more]; ALDH3A1 [PMID 2296157, 3466164, 6487654, 9823300, 10424772, 11762128 and 4 more].
- ADH6 catalyses a step that precedes the step catalysed by ADH1A, ADH1B, ADH1C, ADH4, ADH5, ADH7 [PMID 2296157, 4436331, 8460164, 9806434, 9823300, 11128434 and 4 more]; AGXT, AOX1, LDHAL6A, PRDX6; AKR1A1 [PMID 1537826, 2296157, 9823300, 12071861, 15987839]; ALDH1A1 [PMID 9982, 224930, 270680, 427099, 1755855, 1985938 and 15 more]; ALDH3A1 [PMID 2296157, 3466164, 6487654, 9823300, 10424772, 11762128 and 4 more]; ALDH3A2 [PMID 2296157, 6487654, 9823300, 11762128, 12071861, 12592711 and 2 more].
- ADH7 catalyses a step that precedes the step catalysed by ADH1A, ADH1B, ADH1C, ADH4, ADH5, ADH6 [PMID 2296157, 4436331, 8460164, 9806434, 9823300, 11128434 and 4 more]; AGXT, AOX1, LDHAL6A, PRDX6; AKR1A1 [PMID 1537826, 2296157, 9823300, 12071861, 15987839]; ALDH1A1 [PMID 9982, 224930, 270680, 427099, 1755855, 1985938 and 15 more]; ALDH3A1 [PMID 2296157, 3466164, 6487654, 9823300, 10424772, 11762128 and 4 more]; ALDH3A2 [PMID 2296157, 6487654, 9823300, 11762128, 12071861, 12592711 and 2 more].
- ADK catalyses a step that precedes the step catalysed by ACSL4 [PMID 15292367]; ACSM5, ACSS2, ADA, ADPGK, ASNS, ASS1, FBP1, GMPS, HLCS, LIPT1, NADSYN1, NME1, NME1-NME2, NME2, NME3, NME4, NME5, NME6, NME7, NT5C, PAPSS2, PKLR, PKM, PNP, PPCS, SEPHS1, SLC27A5.
- ADO catalyses a step that precedes the step catalysed by CSAD, GAD1, GAD2.
- ADPGK catalyses a step that precedes the step catalysed by ACSL4, ACSM5, ACSS2, ADK, AGL, AKR1B1, ASNS, ASS1, DCK, FBP1, GANC, GCK, GMPS, GPI, H6PD, HK1, HK2, HK3, HKDC1, HLCS, LIPT1, MGAM, NADSYN1, NME1, NME1-NME2, NME2, NME3, NME4, NME5, NME6, NME7, NT5C, PAPSS2, PKLR, PKM, PPCS, SEPHS1, SI, SLC27A5; G6PC1 [PMID 8211187]; G6PC2 [PMID 14722102]; G6PD [PMID 5666113, 8119488, 10745013, 22219026, 23168256, 24066844]; PGM1 [PMID 2533352, 4829444, 7902568, 22219026, 22492991, 23168256 and 1 more]; PGM2 [PMID 2533352].
- ADSL catalyses a step that precedes the step catalysed by APRT, DHODH, PAICS, SDHA; ASL [PMID 1302001, 2004782, 3463959, 11747432, 12408190]; ATIC [PMID 1302001, 2004782, 8366112, 8567683, 9378707, 10958654 and 5 more].
- AFMID catalyses a step that precedes the step catalysed by ATIC, CYP51A1, PDHB; MTHFD1L [PMID 16171773]; MTHFD1 [PMID 1881876, 3053686, 3871768, 12007602].
- AGK catalyses a step that precedes the step catalysed by GPAT3, MGLL, PNLIPRP2.
- AGL catalyses a step that precedes the step catalysed by ADPGK [PMID 2961257, 9691087, 22219026, 23168256]; AKR1B1 [PMID 1420136, 2112546, 2961257, 8281941, 9691087, 14401390 and 2 more]; ALG5, G6PC1, G6PC2, GANAB, GANC, GBA1, LCT, MOGS, SI, UGCG; B4GALT1 [PMID 2961257, 11947697]; GCK [PMID 1502186, 1545870, 1570017, 1871135, 2961257, 7150652 and 10 more]; HK1 [PMID 1637300, 1871135, 2961257, 7150652, 7655856, 8325892 and 8 more]; HK2 [PMID 1871135, 2177945, 2961257, 7150652, 8325892, 8786021 and 7 more]; HK3 [PMID 1871135, 2961257, 7150652, 8325892, 8786021, 9493266 and 6 more]; HKDC1 [PMID 1871135, 2961257, 7150652, 8325892, 8786021, 9493266 and 5 more]; MGAM [PMID 2961257, 4743896].
- AGMAT catalyses a step that precedes the step catalysed by ALLC, ARG1, AZIN2, GATM, ODC1; SAT2 [PMID 11804860]; SRM [PMID 2069720, 2730590, 11804860, 11914032, 15028567].
- AGXT catalyses a step that precedes the step catalysed by AASS, ABAT, ACY1, ADA, ADH1A, ADH1B, ADH1C, ADH4, ADH5, ADH6, ADH7, AKR1A1, ALDH18A1, ALDH1A1, ALDH4A1, AMT, ANPEP, AOC2, AOC3, AOX1, ASNS, ASPG, ASS1, ATIC, BCAT2, CBS, CPS1, CTPS1, CYP1A2, DLD, DLST, EARS2, FPGS, FTCD, GAD1, GAD2, GCLM, GFPT1, GGT5, GLS, GLUD2, GLUL, GMPS, GNPDA2, GOT1, GOT2, GRHPR, HAL, HAO2, HMBS, IDH1, IDH2, IDH3A, IDH3B, IDH3G, IL4I1, KYAT1, KYNU, LAP3, MAOA, MAOB, MDH1, ME1, ME2, ME3, NADSYN1, NAGS, NME1, NME1-NME2, NME2, NME3, NME4, NME5, NME6, NME7, NOS3, OAT, OGDH, OGDHL, P4HA1, P4HA2, P4HA3, PAICS, PC, PCK2, PDHB, PFAS, PIPOX, PISD, PKLR, PKM, PNPO, PPOX, PRDX6, PSAT1, PSPH, PTDSS1, PTDSS2, SARDH, SCLY, SPTLC1, TAT, TPO, UPB1, XDH; ALAS1, ALAS2 [PMID 2095458, 6783036]; BAAT [PMID 1703535, 6783036, 9038835, 9783918, 11980911]; DAO [PMID 1703535, 2363689, 3416563, 12899834, 15802217, 16616139 and 1 more]; GART [PMID 2183217, 6783036]; GATM [PMID 3800397, 6783036]; GSS [PMID 447639, 6783036, 7646467]; HYI, LDHAL6A [PMID 6783036]; SHMT1 [PMID 6783036, 8505317].
- AKR1A1 catalyses a step that precedes the step catalysed by ADH1A, ADH1B, ADH1C, ADH4, ADH5, ADH6, ADH7 [PMID 1537826, 2296157, 9823300, 12071861, 15987839]; AGXT, ALDOC, CRLS1, GK2, LDHAL6A, MGLL, PRDX6; ALDH3A1, ALDH3A2 [PMID 11003211, 12616643, 14576493, 19382904, 19382905].
- AKR1B1 catalyses a step that precedes the step catalysed by ADPGK, AGL, ALDOC, B3GALT4, CRLS1, G6PC1, G6PC2, GALC, GANC, GCK, GK2, GLB1, HK1, HK2, HK3, HKDC1, LCT, MGAM, MGLL, SI; SORD [PMID 1420136, 2112546, 2691249, 6870831, 8281941, 9823300 and 10 more].